MNXR179932: Bc18

Reaction: C00062_biomass (MNXM496841) + a tRNAArg (MNXM90751) = L-Arginyl-tRNA (MNXM741231)
Not balanced or not checked.

The same reaction in each source database:
- ModelSEED rxn31617 (Bc18): L-Arginyl-tRNA = tRNA(Arg) + C00062_biomass
